iCHOv1: GLYOXYLATE AND DICARBOXYLATE METABOLISM
Organism: Cricetulus griseus
17 reactions and 29 genes.

1. Glyoxylate oxidase
   Glyoxylate + H2O + NAD+ => 2 H+ + NADH + Oxalate  (cytosol)
   Genes: Ldha or Ldhb

2. Glycolate dehydrogenase (NADP), EC 1.1.1.79
   Glyoxylate + H+ + NADPH => Glycolate + NADP+  (cytosol)
   Genes: Grhpr

3. Glycolate dehydrogenase (NADP), mitochondrial, EC 1.1.1.79
   Glyoxylate + H+ + NADPH => Glycolate + NADP+  (mitochondria)

4. Hydroxypyruvate isomerase, EC 5.3.1.22
   Hydroxypyruvate <=> 2-Hydroxy-3-oxopropanoate  (cytosol)
   Genes: Hyi

5. Hydroxypyruvate decarboxylase, EC 4.1.1.40
   H+ + Hydroxypyruvate => CO2 + Glycolaldehyde  (cytosol)

6. D-Fructose 1-phosphate D-glyceraldehyde-3-phosphate-lyase, EC 4.1.2.19
   D-Xylulose 1-phosphate <=> Dihydroxyacetone phosphate + Glycolaldehyde  (cytosol)
   Genes: Aldoa or Aldob or Aldoc

7. Glycolaldehyde dehydrogenase, EC 1.2.1.21
   Glycolaldehyde + H2O + NAD+ => Glycolate + 2 H+ + NADH  (cytosol)
   Genes: Aldh1a3 or LOC100755596 or LOC100761706 or LOC100768654 or LOC100757658 or LOC100757371 or LOC100768367 or Aldh7a1 or Aldh9a1 or Aldh3b2 or Aldh1a2 or LOC100756470 or Aldh8a1

8. Hydroxypyruvate decarboxylase, mitochondria, EC 4.1.1.40
   H+ + Hydroxypyruvate => CO2 + Glycolaldehyde  (mitochondria)

9. Glycolaldehyde dehydrogenase, mitochondrial, EC 1.2.1.21
   Glycolaldehyde + H2O + NAD+ => Glycolate + 2 H+ + NADH  (mitochondria)
   Genes: Aldh1b1 or Aldh2 or Aldh4a1 or Aldh5a1 or Aldh6a1

10. Hydroxypyruvate reductase (NADH)
   H+ + Hydroxypyruvate + NADH => (S)-Glycerate + NAD+  (cytosol)

11. (S)-2-hydroxy-acid oxidase, EC 1.1.3.15
   Glycolate + O2 => Glyoxylate + Hydrogen peroxide  (peroxisome/glyoxysome)
   Genes: Hao1

12. Glyoxylate oxidase, peroxisomal, EC 1.2.3.5
   Glyoxylate + H2O + O2 => Hydrogen peroxide + H+ + Oxalate  (peroxisome/glyoxysome)
   Genes: Hao1

13. Hydroxypyruvate reductase (NADH), EC 1.1.1.26, 1.1.1.29, 1.1.1.81
   H+ + Hydroxypyruvate + NADH => (R)-Glycerate + NAD+  (cytosol)
   Genes: Grhpr or Ldhb or Ldha

14. Glycerate kinase, EC 2.7.1.31, 2.7.1.165
   ATP + (R)-Glycerate => D-Glycerate 2-phosphate + ADP + H+  (cytosol)
   Genes: Glyctk

15. Hydroxypyruvate reductase (NADPH), EC 1.1.1.79, 1.1.1.81
   H+ + Hydroxypyruvate + NADPH => (R)-Glycerate + NADP+  (cytosol)
   Genes: Grhpr

16. Ketohexokinase (D-xylulose)
   ATP + D-Xylulose => ADP + H+ + D-Xylulose 1-phosphate  (cytosol)
   Genes: Khk

17. Phosphoglycolate phosphatase, EC 3.1.3.18
   2-Phosphoglycolate + H2O => Glycolate + Phosphate  (cytosol)
   Genes: Pgp

Genes: Aldoa, Aldob, Aldoc, Aldh1a3, LOC100755596, LOC100761706, LOC100768654, LOC100757658, LOC100757371, LOC100768367, Aldh7a1, Aldh9a1, Aldh3b2, Aldh1a2, LOC100756470, Aldh8a1, Aldh1b1, Aldh2, Aldh4a1, Aldh5a1, Aldh6a1, Ldha, Ldhb, Hao1, Glyctk, Grhpr, Hyi, Khk, Pgp